Reaction: diphosphate + 2,3-Dihydroxybenzoyl-CoA + AMP = ATP + 2,3-dihydroxybenzoate + CoA
Not balanced or not checked.
Compounds:
- diphosphate (MNXM11; chebi:33019), HO7P2, charge -3, SMILES [H]OP(=O)([O-])OP(=O)([O-])[O-]
- 2,3-Dihydroxybenzoyl-CoA (MNXM165594; sabiorkM:29013)
- AMP (MNXM728294; chebi:456215), C10H12N5O7P, charge -2, SMILES NC1=NC=NC2=C1N=CN2[C@@H]1O[C@H](COP(=O)([O-])[O-])[C@@H](O)[C@H]1O
- ATP (MNXM3; chebi:30616), C10H12N5O13P3, charge -4, SMILES NC1=NC=NC2=C1N=CN2[C@@H]1O[C@H](COP(=O)([O-])OP(=O)([O-])OP(=O)([O-])[O-])[C@@H](O)[C@H]1O
- 2,3-dihydroxybenzoate (MNXM455; chebi:36654), C7H5O4, charge -1, SMILES O=C([O-])C1=C(O)C(O)=CC=C1
- CoA (MNXM727276; chebi:57287), C21H32N7O16P3S, charge -4, SMILES CC(C)(COP(=O)([O-])OP(=O)([O-])OC[C@H]1O[C@@H](N2C=NC3=C2N=CN=C3N)[C@H](O)[C@@H]1OP(=O)([O-])[O-])[C@@H](O)C(=O)NCCC(=O)NCCS

The same reaction in each source database:
- SABIO-RK: ATP + Coenzyme A + 2,3-Dihydroxybenzoate = Diphosphate + AMP + 2,3-Dihydroxybenzoyl-CoA

Names: acetate--CoA ligase
EC numbers: 6.2.1.1 (acetate--CoA ligase)
Source identifiers: SABIO-RK 13580
MetaNetX MNXR132151
